IMP biosynthesis via de novo pathway in Clostridium perfringens (strain 13 / Type A)

Class: Purine metabolism

Sub-pathway: 5-amino-1-(5-phospho-D-ribosyl)imidazole from N(2)-formyl-N(1)-(5-phospho-D-ribosyl)glycinamide
Step 2 of 2: Phosphoribosylformylglycinamidine cyclo-ligase, gene purM (CPE0684), UniProt Q8XMK4, EC 6.3.3.1
  2-formamido-N(1)-(5-O-phospho-beta-D-ribosyl)acetamidine + ATP = 5-amino-1-(5-phospho-beta-D-ribosyl)imidazole + ADP + phosphate + H(+) [RHEA:23032]
  Location: Cytoplasm
  Evidence for the pathway: by sequence model

Sub-pathway: 5-amino-1-(5-phospho-D-ribosyl)imidazole-4-carboxamide from 5-amino-1-(5-phospho-D-ribosyl)imidazole-4-carboxylate
Step 1 of 2: Phosphoribosylaminoimidazole-succinocarboxamide synthase, gene purC (CPE0682), UniProt Q8XMK6, EC 6.3.2.6
  5-amino-1-(5-phospho-D-ribosyl)imidazole-4-carboxylate + L-aspartate + ATP = (2S)-2-[5-amino-1-(5-phospho-beta-D-ribosyl)imidazole-4-carboxamido]succinate + ADP + phosphate + 2 H(+) [RHEA:22628]
  Evidence for the pathway: by sequence model

Sub-pathway: 5-formamido-1-(5-phospho-D-ribosyl)imidazole-4-carboxamide from 5-amino-1-(5-phospho-D-ribosyl)imidazole-4-carboxamide (10-formyl THF route)
Step 1 of 1: Bifunctional purine biosynthesis protein PurH, gene purH (CPE0686), UniProt Q8XMK2, EC 2.1.2.3, 3.5.4.10
  (6R)-10-formyltetrahydrofolate + 5-amino-1-(5-phospho-beta-D-ribosyl)imidazole-4-carboxamide = 5-formamido-1-(5-phospho-D-ribosyl)imidazole-4-carboxamide + (6S)-5,6,7,8-tetrahydrofolate [RHEA:22192]
  IMP + H2O = 5-formamido-1-(5-phospho-D-ribosyl)imidazole-4-carboxamide [RHEA:18445]
  Evidence for the pathway: by sequence model

Sub-pathway: IMP from 5-formamido-1-(5-phospho-D-ribosyl)imidazole-4-carboxamide
Step 1 of 1: Bifunctional purine biosynthesis protein PurH, gene purH (CPE0686), UniProt Q8XMK2, EC 2.1.2.3, 3.5.4.10
  (6R)-10-formyltetrahydrofolate + 5-amino-1-(5-phospho-beta-D-ribosyl)imidazole-4-carboxamide = 5-formamido-1-(5-phospho-D-ribosyl)imidazole-4-carboxamide + (6S)-5,6,7,8-tetrahydrofolate [RHEA:22192]
  IMP + H2O = 5-formamido-1-(5-phospho-D-ribosyl)imidazole-4-carboxamide [RHEA:18445]
  Evidence for the pathway: by sequence model
